Possible Homo sapiens genes, matched automatically to the figure's text: WIF1, GSK3B, APC, RAC1, RHOA, ROCK2, MT-CO2, MMP7, CCND1, ENC1, CLDN1, NRCAM

Caption: Exosomes can regenerate stem cell phenotypes and convert them to CSCs by regulating the Wnt pathway.
Paper: Exosomes Regulate the Transformation of Cancer Cells in Cancer Stem Cell Homeostasis. Jiasheng Xu, et al. Stem Cells Int. 2018;2018:4837370. PMC6174755, F3
Pathway figure: Exosomes can regenerate stem cell phenotypes and convert them to CSCs by regulating the Wnt pathway
